Pathway: Alkaloid biosynthesis
Organism: Penicillium ochrochloron

Class: Alkaloid biosynthesis

Member: Nonribosomal peptide synthetase rstn8, gene okaA, UniProt A0A2Z5UHX0, EC 6.3.2.-
  2 L-tryptophan => cyclo(L-Trp-L-Trp) + 2 H2O [RHEA:80527] PMID:28631282
  Cofactors: pantetheine 4'-phosphate
  Function: Nonribosomal peptide synthetase; part of the gene cluster that mediates the biosynthesis of okaramine B, a prenylated indole alkaloid that possesses an unusual octacyclic ring system, including a four-membered azetidine ring and an eight-membered azocine ring, and that exhibits insecticidal activity against silkworm larvae (PubMed:28631282, PubMed:29384650). Within the pathway, okaA acts as a bimodular non-ribosomal peptide synthetase (NRPS) that condenses two tryptophan molecules into cyclo(L-Trp-L-Trp) (PubMed:28631282). Prenylation by the prenyltransferase okaC then leads to the formation of cyclo(N8-(alpha,alpha-dimethylallyl)-L-Trp-6a-(alpha,alpha-dime-thylallyl)-L-Trp). This is followed by indole 2,3-epoxidation by the FAD-dependent monooxygenase okaB to facilitate the formation of the hexahydropyrrolo[2,3-b]indole (HPI) moiety of okaramine C. The cytochrome P450 monooxygenase okaD then likely catalyzes formation of the eight-membered ring of okaramine A. The dioxygenase okaE further forms the unusual 2-dimethyl-3-methyl-azetidine ring to yield 12-deshydroxyl okaramine E, as well as the hydroxylation of 12-deshydroxyl okaramine E to produce okaramine E. The cytochrome P450 monooxygenase okaG converts 12-deshydroxyl okaramine E into 3-desmethyl okaramine B which is further methylated by the methyltransferase okaF into okaramine B. In a shunt pathway, okaG and okaF together are also able to convert okaramine E into okaramine D (PubMed:28631282, PubMed:29384650). Okaramine H is produced by nonenzymatic conversion from okaramine A (PubMed:29384650).
  Evidence for the pathway: experimental (PMID:28631282, PMID:29384650)
Member: FAD-dependent monooxygenase okaB, gene okaB, UniProt A0A2Z5U368, EC 1.14.99.-
  cyclo(N(8)-(alpha,alpha-dimethylallyl)-L-Trp-6a-(alpha,alpha-dimethylallyl)-L-Trp) + AH2 + O2 => okaramine C + A + H2O [RHEA:82699] PMID:28631282
  Location: Membrane; Single-pass membrane protein
  Evidence for the pathway: experimental (PMID:28631282, PMID:29384650)
Member: Prenyltransferase okaC, gene okaC, UniProt A0A2Z5U367, EC 2.5.1.-
  cyclo(L-Trp-L-Trp) + 2 dimethylallyl diphosphate => cyclo(N(8)-(alpha,alpha-dimethylallyl)-L-Trp-6a-(alpha,alpha-dimethylallyl)-L-Trp) + 2 diphosphate [RHEA:82695] PMID:28631282
  Function: Prenyltransferase; part of the gene cluster that mediates the biosynthesis of okaramine B, a prenylated indole alkaloid that possesses an unusual octacyclic ring system, including a four-membered azetidine ring and an eight-membered azocine ring, and that exhibits insecticidal activity against silkworm larvae (PubMed:28631282, PubMed:29384650). Within the pathway, okaC performs asymmetric reverse prenylation of cyclo(L-Trp-L-Trp) at N-1 and C-2' of the indole ring to produce the cyclic prenylated tryptophan dimer cyclo(N8-(alpha,alpha-dimethylallyl)-L-Trp-6a-(alpha,alpha-dime-thylallyl)-L-Trp) (PubMed:28631282). The biosynthesis begins with the NRPS okaA that condenses two tryptophan molecules into cyclo(L-Trp-L-Trp). Prenylation by the prenyltransferase okaC then leads to the formation of cyclo(N8-(alpha,alpha-dimethylallyl)-L-Trp-6a-(alpha,alpha-dime-thylallyl)-L-Trp). This is followed by indole 2,3-epoxidation by the FAD-dependent monooxygenase okaB to facilitate the formation of the hexahydropyrrolo[2,3-b]indole (HPI) moiety of okaramine C. The cytochrome P450 monooxygenase okaD then likely catalyzes formation of the eight-membered ring of okaramine A. The dioxygenase okaE further forms the unusual 2-dimethyl-3-methyl-azetidine ring to yield 12-deshydroxyl okaramine E, as well as the hydroxylation of 12-deshydroxyl okaramine E to produce okaramine E. The cytochrome P450 monooxygenase okaG converts 12-deshydroxyl okaramine E into 3-desmethyl okaramine B which is further methylated by the methyltransferase okaF into okaramine B. In a shunt pathway, okaG and okaF together are also able to convert okaramine E into okaramine D (PubMed:28631282, PubMed:29384650). Okaramine H is produced by nonenzymatic conversion from okaramine A (PubMed:29384650).
  Evidence for the pathway: experimental (PMID:28631282, PMID:29384650)
Member: Cytochrome P450 monooxygenase okaD, gene okaD, UniProt A0A2Z5U6I9, EC 1.14.99.-
  okaramine C + 2 reduced [NADPH--hemoprotein reductase] + 2 O2 => okaramine A + 2 oxidized [NADPH--hemoprotein reductase] + 4 H2O + 2 H(+) [RHEA:82703] PMID:28631282
  Cofactors: heme
  Location: Membrane; Single-pass membrane protein
  Evidence for the pathway: experimental (PMID:28631282, PMID:29384650)
Member: Iron/alpha-ketoglutarate-dependent dioxygenase okaE, gene okaE, UniProt A0A2Z5U507, EC 1.14.20.-
  okaramine A + 2-oxoglutarate + AH2 + O2 => 12-deshydroxyl okaramine E + succinate + A + CO2 + H2O [RHEA:82719] PMID:28631282
  12-deshydroxyl okaramine E + 2-oxoglutarate + O2 => okaramine E + succinate + CO2 [RHEA:82707] PMID:28631282
  okaramine A + 2-oxoglutarate + O2 => okaramine E + succinate + CO2 [RHEA:83275] PMID:28631282
  Cofactors: Fe cation
  Evidence for the pathway: experimental (PMID:28631282, PMID:29384650)
Member: O-methyltransferase okaF, gene okaF, UniProt A0A2Z5UFJ1, EC 2.1.1.-
  3-desmethyl okaramine B + S-adenosyl-L-methionine => okaramine B + S-adenosyl-L-homocysteine + H(+) [RHEA:82715] PMID:28631282
  Function: O-methyltransferase; part of the gene cluster that mediates the biosynthesis of okaramine B, a prenylated indole alkaloid that possesses an unusual octacyclic ring system, including a four-membered azetidine ring and an eight-membered azocine ring, and that exhibits insecticidal activity against silkworm larvae (PubMed:28631282, PubMed:29384650). Within the pathway, okaF catalyzes the last step which is the methylation of 3-desmethyl okaramine B to produce okaramine B (PubMed:28631282). With okaG, OkaF is also able to produce okaramine D from okaramine E (PubMed:28631282). The biosynthesis begins with the NRPS okaA that condenses two tryptophan molecules into cyclo(L-Trp-L-Trp). Prenylation by the prenyltransferase okaC then leads to the formation of cyclo(N8-(alpha,alpha-dimethylallyl)-L-Trp-6a-(alpha,alpha-dime-thylallyl)-L-Trp). This is followed by indole 2,3-epoxidation by the FAD-dependent monooxygenase okaB to facilitate the formation of the hexahydropyrrolo[2,3-b]indole (HPI) moiety of okaramine C. The cytochrome P450 monooxygenase okaD then likely catalyzes formation of the eight-membered ring of okaramine A. The dioxygenase okaE further forms the unusual 2-dimethyl-3-methyl-azetidine ring to yield 12-deshydroxyl okaramine E, as well as the hydroxylation of 12-deshydroxyl okaramine E to produce okaramine E. The cytochrome P450 monooxygenase okaG converts 12-deshydroxyl okaramine E into 3-desmethyl okaramine B which is further methylated by the methyltransferase okaF into okaramine B. In a shunt pathway, okaG and okaF together are also able to convert okaramine E into okaramine D (PubMed:28631282, PubMed:29384650). Okaramine H is produced by nonenzymatic conversion from okaramine A (PubMed:29384650).
  Evidence for the pathway: experimental (PMID:28631282, PMID:29384650)
Member: Cytochrome P450 monooxygenase okaG, gene okaG, UniProt A0A2Z5U3C2, EC 1.14.14.-
  12-deshydroxyl okaramine E + 2 reduced [NADPH--hemoprotein reductase] + 2 O2 => 3-desmethyl okaramine B + 2 oxidized [NADPH--hemoprotein reductase] + 2 H2O + 2 H(+) [RHEA:82711] PMID:28631282
  Cofactors: heme
  Location: Membrane; Single-pass membrane protein
  Function: Nonribosomal peptide synthetase; part of the gene cluster that mediates the biosynthesis of okaramine B, a prenylated indole alkaloid that possesses an unusual octacyclic ring system, including a four-membered azetidine ring and an eight-membered azocine ring, and that exhibits insecticidal activity against silkworm larvae (PubMed:28631282, PubMed:29384650). Within the pathway, okaG acts as a 2,3-diol synthase that installs 2,3-diol on the okaramine scaffold to convert 12-deshydroxyl okaramine E into 3-desmethyl okaramine B (PubMed:28631282). OkaG is also able to produce use okaramine E and produce okaramine D with the help of the methyltransferase okaF (PubMed:28631282). The biosynthesis begins with the NRPS okaA that condenses two tryptophan molecules into cyclo(L-Trp-L-Trp). Prenylation by the prenyltransferase okaC then leads to the formation of cyclo(N8-(alpha,alpha-dimethylallyl)-L-Trp-6a-(alpha,alpha-dime-thylallyl)-L-Trp). This is followed by indole 2,3-epoxidation by the FAD-dependent monooxygenase okaB to facilitate the formation of the hexahydropyrrolo[2,3-b]indole (HPI) moiety of okaramine C. The cytochrome P450 monooxygenase okaD then likely catalyzes formation of the eight-membered ring of okaramine A. The dioxygenase okaE further forms the unusual 2-dimethyl-3-methyl-azetidine ring to yield 12-deshydroxyl okaramine E, as well as the hydroxylation of 12-deshydroxyl okaramine E to produce okaramine E. The cytochrome P450 monooxygenase okaG converts 12-deshydroxyl okaramine E into 3-desmethyl okaramine B which is further methylated by the methyltransferase okaF into okaramine B. In a shunt pathway, okaG and okaF together are also able to convert okaramine E into okaramine D (PubMed:28631282, PubMed:29384650). Okaramine H is produced by nonenzymatic conversion from okaramine A (PubMed:29384650).
  Evidence for the pathway: experimental (PMID:28631282, PMID:29384650)
